Pathway figure: Models of PUF-8 function in gamete development
Paper: PUF-8, a Pumilio Homolog, Inhibits the Proliferative Fate in the Caenorhabditis elegans Germline. Hilary Racher, et al. G3 (Bethesda). 2012 Oct;2(10):1197-1205. PMC3464112, F4
Candidate Homo sapiens genes, from OCR of the figure and alias matching: NOTCH4, NOTCH1, NOTCH2, NOTCH3

Caption: Models of PUF-8 function in gamete development. (A) PUF-8 functions at multiple stages in the development of gametes. These functions include promoting stem cell maintenance (; ), inhibition of the proliferative fate in GSCs (this work), inhibition of the male sexual fate (), and inhibition of dedifferentiation of male germ cells progressing through meiosis (). (B and C) Models of PUF-8 function in regulating the balance between the proliferative fate and meiotic entry. Illustration of distal end of gonad showing the DTC (yellow), mitotic cells (green) and meiotic cells (red). (B) PUF-8 may inhibit the activity of GLP-1/Notch signaling. GLP-1/Notch signaling levels are thought to be high at the very distal end, and lower as cells progress proximally. In this model, PUF-8 contributes to the lowering of GLP-1/Notch signaling levels, allowing cells to enter meiotic prophase. The inhibition of GLP-1/Notch signaling may not be direct, but rather PUF-8 may inhibit the activity of a positive regulator of GLP-1/Notch signaling. (C) PUF-8 may inhibit the proliferative fate in a pathway that is parallel to the GLP-1/Notch signaling pathway. In both models (B and C) PUF-8 is shown to be active throughout the distal end of the gonad; however, it is possible that another factor or post-translational modification causes PUF-8 not to be active in some regions where it is expressed.
